Organism: Homo sapiens

Subunits
Cat eye syndrome critical region protein 2 (CECR2, UniProt Q9BXF3). Part of the CERF (CECR2-containing-remodeling factor) complex, which facilitates the perturbation of chromatin structure in an ATP-dependent manner. May be involved through its interaction with LRPPRC in the integration of cytoskeletal network with vesicular trafficking, nucleocytosolic shuttling, transcription, chromosome remodeling and cytokinesis.
Probable global transcription activator SNF2L1 (SMARCA1, UniProt P28370), EC 3.6.4.-. Energy-transducing component of NURF (nucleosome-remodeling factor) and CERF (CECR2-containing-remodeling factor) complexes. Both complexes facilitate the perturbation of chromatin structure in an ATP-dependent manner. Potentiates neurite outgrowth. May be involved in brain development by regulating En-1 and En-2 expression. May be involved in the development of luteal cells.

Enzyme or complex: CERF complex (CECR2-containing remodeling factor complex)